Compound: Aucubin
KEGG compound C09771

[Properties]
  Formula: C15H22O9
  Exact mass: 346.1264
  Mol weight: 346.33

[Classification]
  Lipids > PR  Prenol lipids > PR01 Isoprenoids > PR0102 C10 isoprenoids (monoterpenes) > PR010207 Iridoid, 10-alkyliridoid and secoiridoid monoterpenoids
  Phytochemical compounds > Terpenoids > Monoterpenoids (C10) > Iridoids
  Glycosides > O-glycosides > Iridoid glycosides
  Dietary phytochemicals [br08012.html] > Other phytochemicals

[Cross-references]
  CAS: 479-98-1
  PubChem: 11959
  ChEBI: 69796
  LIPIDMAPS: LMPR0102070006
  KNApSAcK: C00003073
  NIKKAJI: J22.117A
